Carnitine shuttle in an organism that the file does not name
Subsystem of OptFlux repository model iMA871, a genome-scale metabolic model of an organism that the file does not name. It holds 51 reactions and 2 genes.

- Carnitine_C7H15NO3 + Heptadecenoyl-CoA_C38H66N7O17P3S <=> Heptadecenoyl-carnitine + Coenzyme A_C21H36N7O16P3S in the cytoplasm. Carnitine O-acetyltransferase (EC 2.3.1.7), encoded by g198577 or g120926.
- Heptadecenoyl-carnitine [cytoplasm] + Carnitine_C7H15NO3 [mitochondria] => Carnitine_C7H15NO3 [cytoplasm] + Heptadecenoyl-carnitine [mitochondria]. Carnitine transport reaction, no gene assigned.
- Coenzyme A_C21H36N7O16P3S + Heptadecenoyl-carnitine <=> Carnitine_C7H15NO3 + Heptadecenoyl-CoA_C38H66N7O17P3S in the mitochondria. Carnitine O-acetyltransferase (EC 2.3.1.7), encoded by g198577 or g120926.
- Tetradecanoyl-carnitine [cytoplasm] + Carnitine_C7H15NO3 [mitochondria] => Carnitine_C7H15NO3 [cytoplasm] + Tetradecanoyl-carnitine [mitochondria]. Carnitine transport reaction, no gene assigned.
- Coenzyme A_C21H36N7O16P3S + Tetradecanoyl-carnitine <=> Carnitine_C7H15NO3 + Tetradecanoyl-CoA in the mitochondria. Carnitine O-acetyltransferase (EC 2.3.1.7), encoded by g198577 or g120926.
- Tetradecenoyl-carnitine [cytoplasm] + Carnitine_C7H15NO3 [mitochondria] => Carnitine_C7H15NO3 [cytoplasm] + Tetradecenoyl-carnitine [mitochondria]. Carnitine transport reaction, no gene assigned.
- Coenzyme A_C21H36N7O16P3S + Tetradecenoyl-carnitine <=> Tetradecenoyl-CoA + Carnitine_C7H15NO3 in the mitochondria. Carnitine O-acetyltransferase (EC 2.3.1.7), encoded by g198577 or g120926.
- Pentadecanoyl-carnitine [cytoplasm] + Carnitine_C7H15NO3 [mitochondria] => Carnitine_C7H15NO3 [cytoplasm] + Pentadecanoyl-carnitine [mitochondria]. Carnitine transport reaction, no gene assigned.
- Coenzyme A_C21H36N7O16P3S + Pentadecanoyl-carnitine <=> Pentadecanoyl-CoA_C36H64N7O17P3S + Carnitine_C7H15NO3 in the mitochondria. Carnitine O-acetyltransferase (EC 2.3.1.7), encoded by g198577 or g120926.
- Hexadecanoyl-carnitine [cytoplasm] + Carnitine_C7H15NO3 [mitochondria] => Carnitine_C7H15NO3 [cytoplasm] + Hexadecanoyl-carnitine [mitochondria]. Carnitine transport reaction, no gene assigned.
- Coenzyme A_C21H36N7O16P3S + Hexadecanoyl-carnitine <=> Hexadecanoyl-CoA + Carnitine_C7H15NO3 in the mitochondria. Carnitine O-acetyltransferase (EC 2.3.1.7), encoded by g198577 or g120926.
- Dodecanoyl-carnitine [cytoplasm] + Carnitine_C7H15NO3 [mitochondria] => Carnitine_C7H15NO3 [cytoplasm] + Dodecanoyl-carnitine [mitochondria]. Carnitine transport reaction, no gene assigned.
- Coenzyme A_C21H36N7O16P3S + Dodecanoyl-carnitine <=> Dodecanoyl-CoA + Carnitine_C7H15NO3 in the mitochondria. Carnitine O-acetyltransferase (EC 2.3.1.7), encoded by g198577 or g120926.
- Carnitine_C7H15NO3 [mitochondria] + Hexadecenoyl-carnitine [cytoplasm] => Carnitine_C7H15NO3 [cytoplasm] + Hexadecenoyl-carnitine [mitochondria]. Carnitine transport reaction, no gene assigned.
- Coenzyme A_C21H36N7O16P3S + Hexadecenoyl-carnitine <=> Hexadecenoyl-CoA_C37H64N7O17P3S + Carnitine_C7H15NO3 in the mitochondria. Carnitine O-acetyltransferase (EC 2.3.1.7), encoded by g198577 or g120926.
- Carnitine_C7H15NO3 [mitochondria] + Hexadecadienoyl-carnitine [cytoplasm] => Hexadecadienoyl-carnitine [mitochondria] + Carnitine_C7H15NO3 [cytoplasm]. Carnitine transport reaction, no gene assigned.
- Hexadecadienoyl-carnitine + Coenzyme A_C21H36N7O16P3S <=> Carnitine_C7H15NO3 + Hexadecadienoyl-CoA_C37H62N7O17P3S in the mitochondria. Carnitine O-acetyltransferase (EC 2.3.1.7), encoded by g198577 or g120926.
- Carnitine_C7H15NO3 [mitochondria] + Heptadecanoyl-carnitine [cytoplasm] => Heptadecanoyl-carnitine [mitochondria] + Carnitine_C7H15NO3 [cytoplasm]. Carnitine transport reaction, no gene assigned.
- Heptadecanoyl-carnitine + Coenzyme A_C21H36N7O16P3S <=> Heptadecanoyl-CoA_C38H68N7O17P3S + Carnitine_C7H15NO3 in the mitochondria. Carnitine O-acetyltransferase (EC 2.3.1.7), encoded by g198577 or g120926.
- Nonadecenoyl-carnitine [cytoplasm] + Carnitine_C7H15NO3 [mitochondria] => Nonadecenoyl-carnitine [mitochondria] + Carnitine_C7H15NO3 [cytoplasm]. Carnitine transport reaction, no gene assigned.
- Nonadecenoyl-carnitine + Coenzyme A_C21H36N7O16P3S <=> Carnitine_C7H15NO3 + Nonadecenoyl-CoA_C40H70N7O17P3S in the mitochondria. Carnitine O-acetyltransferase (EC 2.3.1.7), encoded by g198577 or g120926.
- Carnitine_C7H15NO3 [mitochondria] + Nonadecadienoyl-carnitine [cytoplasm] => Nonadecadienoyl-carnitine [mitochondria] + Carnitine_C7H15NO3 [cytoplasm]. Carnitine transport reaction, no gene assigned.
- Coenzyme A_C21H36N7O16P3S + Nonadecadienoyl-carnitine <=> Nonadecadienoyl-CoA_C40H68N7O17P3S + Carnitine_C7H15NO3 in the mitochondria. Carnitine O-acetyltransferase (EC 2.3.1.7), encoded by g198577 or g120926.
- Octadecatrienoyl-carnitine [cytoplasm] + Carnitine_C7H15NO3 [mitochondria] => Octadecatrienoyl-carnitine [mitochondria] + Carnitine_C7H15NO3 [cytoplasm]. Carnitine transport reaction, no gene assigned.
- Octadecatrienoyl-carnitine + Coenzyme A_C21H36N7O16P3S <=> Octadecatrienoyl-CoA_C39H64N7O17P3S + Carnitine_C7H15NO3 in the mitochondria. Carnitine O-acetyltransferase (EC 2.3.1.7), encoded by g198577 or g120926.
- Nonadecanoyl-carnitine [cytoplasm] + Carnitine_C7H15NO3 [mitochondria] => Nonadecanoyl-carnitine [mitochondria] + Carnitine_C7H15NO3 [cytoplasm]. Carnitine transport reaction, no gene assigned.
- Coenzyme A_C21H36N7O16P3S + Nonadecanoyl-carnitine <=> Carnitine_C7H15NO3 + Nonadecanoyl-CoA_C40H72N7O17P3S in the mitochondria. Carnitine O-acetyltransferase (EC 2.3.1.7), encoded by g198577 or g120926.
- Carnitine_C7H15NO3 [mitochondria] + Octadecenoyl-carnitine [cytoplasm] => Octadecenoyl-carnitine [mitochondria] + Carnitine_C7H15NO3 [cytoplasm]. Carnitine transport reaction, no gene assigned.
- Octadecenoyl-carnitine + Coenzyme A_C21H36N7O16P3S <=> Octadecenoyl-CoA_C39H68N7O17P3S + Carnitine_C7H15NO3 in the mitochondria. Carnitine O-acetyltransferase (EC 2.3.1.7), encoded by g198577 or g120926.
- Octadecadienoyl-carnitine [cytoplasm] + Carnitine_C7H15NO3 [mitochondria] => Carnitine_C7H15NO3 [cytoplasm] + Octadecadienoyl-carnitine [mitochondria]. Carnitine transport reaction, no gene assigned.
- Coenzyme A_C21H36N7O16P3S + Octadecadienoyl-carnitine <=> Octadecadienoyl-CoA_C39H66N7O17P3S + Carnitine_C7H15NO3 in the mitochondria. Carnitine O-acetyltransferase (EC 2.3.1.7), encoded by g198577 or g120926.
- Carnitine_C7H15NO3 [mitochondria] + Octadecanoyl-carnitine [cytoplasm] => Carnitine_C7H15NO3 [cytoplasm] + Octadecanoyl-carnitine [mitochondria]. Carnitine transport reaction, no gene assigned.
- Coenzyme A_C21H36N7O16P3S + Octadecanoyl-carnitine <=> Octadecanoyl-CoA + Carnitine_C7H15NO3 in the mitochondria. Carnitine O-acetyltransferase (EC 2.3.1.7), encoded by g198577 or g120926.
- Eicosanoyl-carnitine [cytoplasm] + Carnitine_C7H15NO3 [mitochondria] => Carnitine_C7H15NO3 [cytoplasm] + Eicosanoyl-carnitine [mitochondria]. Carnitine transport reaction, no gene assigned.
- Coenzyme A_C21H36N7O16P3S + Eicosanoyl-carnitine <=> Eicosanoyl-CoA + Carnitine_C7H15NO3 in the mitochondria. Carnitine O-acetyltransferase (EC 2.3.1.7), encoded by g198577 or g120926.
- Heptadecanoyl-CoA_C38H68N7O17P3S + Carnitine_C7H15NO3 <=> Coenzyme A_C21H36N7O16P3S + Heptadecanoyl-carnitine in the cytoplasm. Carnitine O-acetyltransferase (EC 2.3.1.7), encoded by g198577 or g120926.
- Carnitine_C7H15NO3 + Octadecenoyl-CoA_C39H68N7O17P3S <=> Coenzyme A_C21H36N7O16P3S + Octadecenoyl-carnitine in the cytoplasm. Carnitine O-acetyltransferase (EC 2.3.1.7), encoded by g198577 or g120926.
- Octadecanoyl-CoA + Carnitine_C7H15NO3 <=> Coenzyme A_C21H36N7O16P3S + Octadecanoyl-carnitine in the cytoplasm. Carnitine O-acetyltransferase (EC 2.3.1.7), encoded by g198577 or g120926.
- Carnitine_C7H15NO3 + Hexadecadienoyl-CoA_C37H62N7O17P3S <=> Coenzyme A_C21H36N7O16P3S + Hexadecadienoyl-carnitine in the cytoplasm. Carnitine O-acetyltransferase (EC 2.3.1.7), encoded by g198577 or g120926.
- Carnitine_C7H15NO3 + Nonadecadienoyl-CoA_C40H68N7O17P3S <=> Coenzyme A_C21H36N7O16P3S + Nonadecadienoyl-carnitine in the cytoplasm. Carnitine O-acetyltransferase (EC 2.3.1.7), encoded by g198577 or g120926.
- Carnitine_C7H15NO3 + Octadecatrienoyl-CoA_C39H64N7O17P3S <=> Octadecatrienoyl-carnitine + Coenzyme A_C21H36N7O16P3S in the cytoplasm. Carnitine O-acetyltransferase (EC 2.3.1.7), encoded by g198577 or g120926.
- Carnitine_C7H15NO3 + Octadecadienoyl-CoA_C39H66N7O17P3S <=> Octadecadienoyl-carnitine + Coenzyme A_C21H36N7O16P3S in the cytoplasm. Carnitine O-acetyltransferase (EC 2.3.1.7), encoded by g198577 or g120926.
- Carnitine_C7H15NO3 + Nonadecenoyl-CoA_C40H70N7O17P3S <=> Nonadecenoyl-carnitine + Coenzyme A_C21H36N7O16P3S in the cytoplasm. Carnitine O-acetyltransferase (EC 2.3.1.7), encoded by g198577 or g120926.
- Nonadecanoyl-CoA_C40H72N7O17P3S + Carnitine_C7H15NO3 <=> Nonadecanoyl-carnitine + Coenzyme A_C21H36N7O16P3S in the cytoplasm. Carnitine O-acetyltransferase (EC 2.3.1.7), encoded by g198577 or g120926.
- Hexadecenoyl-CoA_C37H64N7O17P3S + Carnitine_C7H15NO3 <=> Coenzyme A_C21H36N7O16P3S + Hexadecenoyl-carnitine in the cytoplasm. Carnitine O-acetyltransferase (EC 2.3.1.7), encoded by g198577 or g120926.
- Carnitine_C7H15NO3 + Hexadecanoyl-CoA <=> Hexadecanoyl-carnitine + Coenzyme A_C21H36N7O16P3S in the cytoplasm. Carnitine O-acetyltransferase (EC 2.3.1.7), encoded by g198577 or g120926.
- Pentadecanoyl-CoA_C36H64N7O17P3S + Carnitine_C7H15NO3 <=> Pentadecanoyl-carnitine + Coenzyme A_C21H36N7O16P3S in the cytoplasm. Carnitine O-acetyltransferase (EC 2.3.1.7), encoded by g198577 or g120926.
- Tetradecenoyl-CoA + Carnitine_C7H15NO3 <=> Coenzyme A_C21H36N7O16P3S + Tetradecenoyl-carnitine in the cytoplasm. Carnitine O-acetyltransferase (EC 2.3.1.7), encoded by g198577 or g120926.
- Carnitine_C7H15NO3 + Tetradecanoyl-CoA <=> Tetradecanoyl-carnitine + Coenzyme A_C21H36N7O16P3S in the cytoplasm. Carnitine O-acetyltransferase (EC 2.3.1.7), encoded by g198577 or g120926.
- Carnitine_C7H15NO3 + Dodecanoyl-CoA <=> Dodecanoyl-carnitine + Coenzyme A_C21H36N7O16P3S in the cytoplasm. Carnitine O-acetyltransferase (EC 2.3.1.7), encoded by g198577 or g120926.
- Eicosanoyl-CoA + Carnitine_C7H15NO3 <=> Coenzyme A_C21H36N7O16P3S + Eicosanoyl-carnitine in the cytoplasm. Carnitine O-acetyltransferase (EC 2.3.1.7), encoded by g198577 or g120926.

Genes: g198577, g120926